Siah2: innate immunity interactions
Curated in InnateDB. Organism: Mus musculus.

Siah2 interacts with Plce1 (physical association). anti tag coimmunoprecipitation, embryonic stem cell line, PMID 17998205